aplnra (ZFIN:ZDB-GENE-060929-512)
GO-CAM causal activity model. Organism: Danio rerio.

Annotated activities:
- aplnra has apelin receptor activity [direct assay: PMID 30631305]
- aplnra acts causally upstream of or within regulation of nodal signaling pathway [genetic interaction: PMID 27077952]
- aplnra acts causally upstream of or within epiboly involved in gastrulation with mouth forming second [mutant phenotype: PMID 19922670]
- aplnra acts causally upstream of or within angioblast cell migration from lateral mesoderm to midline [mutant phenotype: PMID 26017639]
- aplnra acts causally upstream of or within heart development [genetic interaction: PMID 27077952]
- aplnra acts causally upstream of or within cell migration involved in gastrulation [mutant phenotype: PMID 19922670]
- aplnra acts causally upstream of or within lymph vessel development [mutant phenotype: PMID 24311379]
- aplnra acts causally upstream of or within endodermal cell differentiation [genetic interaction: PMID 27077952]